7,8-dihydroneopterin triphosphate biosynthesis in Rickettsia rickettsii (strain Sheila Smith)

Class: Cofactor biosynthesis

Sub-pathway: 7,8-dihydroneopterin triphosphate from GTP
Step 1 of 1: GTP cyclohydrolase 1, gene folE (A1G_02990), UniProt A8GRW0, EC 3.5.4.16
  GTP + H2O = 7,8-dihydroneopterin 3'-triphosphate + formate + H(+) [RHEA:17473]
  Evidence for the pathway: by sequence model
